rimonabant
Type: synthetic organic, approved drug

Targets:
CB1 receptor [CNR1] (antagonist, selective; pKi 7.9-8.7; human; PMID 7565624, 8819477, 9435190, 8070571, 12663689)
GPR55 [GPR55] (antagonist; pEC50 5.3-6.5; human; PMID 20136841, 21233197)